Corynebacterium tuberculostearicum strain DSM 44922 (BioModels MODEL2407310001): Glucosinolate biosynthesis
Organism: Corynebacterium tuberculostearicum
3 reactions and 1 gene.
The model assigns no subsystems; reactions are grouped by the KEGG pathway of their KEGG reaction, so a group may be only a fragment of its pathway.

1. Isoleucine transaminase (ILETA), EC 2.6.1.42
   2-Oxoglutarate + L-Isoleucine <-> (S)-3-Methyl-2-oxopentanoate + L-Glutamate  (cytosol)
   Genes: WP_179386737.1

2. Leucine transaminase (LEUTA), EC 2.6.1.42, 2.6.1.6, 2.6.1.67
   2-Oxoglutarate + L-Leucine <-> 4-Methyl-2-oxopentanoate + L-Glutamate  (cytosol)
   Genes: WP_179386737.1

3. Valine transaminase (VALTA), EC 2.6.1.42, 2.6.1.6
   2-Oxoglutarate + L-Valine <-> 3-Methyl-2-oxobutanoate + L-Glutamate  (cytosol)
   Genes: WP_179386737.1